glycerophosphodiester degradation

Source: MetaCyc pathway diagram

Identifier: PWY-6952

Processes:
1. a glycerophosphodiester + H2O => sn-glycerol 3-phosphate + H+ + an alcohol
   catalysed by: GlpQ; YPL206C; UgpQ; YPL110C
2. sn-glycerol 3-phosphate + an electron-transfer quinone => DHAP + an electron-transfer quinol
   catalysed by: mGPDH (needs or is activated by Ca2+, FAD); glycerol-3-phosphate dehydrogenase [mitochondrial membrane part]
